Reaction: carboxynorspermidine:NADP+ oxidoreductase
KEGG reaction R09080

[Equation]
1,3-Diaminopropane + L-Aspartate 4-semialdehyde + NADPH + H+ <=> Carboxynorspermidine + H2O + NADP+

[Compounds]
H2O (C00001, H2O)
NADPH (C00005, C21H30N7O17P3)
NADP+ (C00006, C21H29N7O17P3)
H+ (C00080, H)
L-Aspartate 4-semialdehyde (C00441, C4H7NO3)
1,3-Diaminopropane (C00986, C3H10N2)
Carboxynorspermidine (C18174, C7H17N3O2)

[Substrate-product pairs]
NADPH / NADP+ (RC00001)
1,3-Diaminopropane / Carboxynorspermidine (RC00053)
L-Aspartate 4-semialdehyde / Carboxynorspermidine (RC00225)

[Pathways]
Arginine and proline metabolism (map00330)
Metabolic pathways (map01100)

[Enzymes]
carboxynorspermidine synthase (EC 1.5.1.43)

[Orthologs]
carboxynorspermidine synthase (cansdh, K13746)

[Cross-references]
RHEA: 34118
